# TWIST1 (twist family bHLH transcription factor 1)

Organism: Homo sapiens
Source: PhosphoSitePlus regulatory sites

Modified sites with a known effect (13):
- S18 phosphorylation: SPADDSLsNSEEEPD | function: protein stabilization | process: carcinogenesis, altered; cell motility, altered | PMID 21559372
- S20 phosphorylation: ADDSLSNsEEEPDRQ | function: protein stabilization | process: carcinogenesis, altered; cell motility, altered | PMID 21559372
- K33 methylation: RQQPPSGkRGGRKRR | process: cell motility, induced; transcription, inhibited; cell adhesion, inhibited | note: methylation of TWIST1 at K33 represses the expression of LINC-PINT by increasing H3K27me3 repressive mark at the LINC-PINT locus | PMID 35694846
- K38 ubiquitylation: SGKRGGRkRRSSRRS | function: protein stabilization; intracellular localization | process: carcinogenesis, induced; cell motility, induced; cell growth, induced; transcription, induced | note: regulates EMT and cancer-stem cell self-renewal | PMID 27618486
- S42 phosphorylation: GGRKRRSsRRSAGGG | function: protein degradation | process: carcinogenesis, induced; apoptosis, altered | PMID 20400976; 26759241
- S68 phosphorylation: GGGDEPGsPAQGKRG | function: molecular association, regulation; protein stabilization; ubiquitination; intracellular localization | process: carcinogenesis, induced; carcinogenesis, altered; cell motility, induced; apoptosis, inhibited; transcription, induced; transcription, altered | protein binding: E2A (induced); NFkB-p65 (induced) | note: protects Twist1 from ubiquitination;  ; upregulates expression of POSTN and PDGFRa; inhibits ubiquitination; promotes TGFbeta-induced cell invasion | PMID 21502402; 26959880; 26975371; 31540485; 34881782; 38485737
- K73 acetylation: PGSPAQGkRGKKSAG | function: molecular association, regulation | protein binding: SPZ1 (induced); BRD4 (induced) | other binding: DNA (induced) | PMID 30154425
- K73 ubiquitylation: PGSPAQGkRGKKSAG | function: protein degradation | process: cell growth, inhibited; cell motility, inhibited | PMID 36115849
- K76 acetylation: PAQGKRGkKSAGCGG | function: molecular association, regulation | protein binding: SPZ1 (induced); BRD4 (induced) | other binding: DNA (induced) | PMID 30154425
- T121 phosphorylation: NVRERQRtQSLNEAF | domain HLH | function: protein degradation; molecular association, regulation | protein binding: TWIST1 (induced) | note: induces EMT; bimolecular fluorescence complementation (BiFC) assay | PMID 26759241; 32179550
- S123 phosphorylation: RERQRTQsLNEAFAA | domain HLH | function: protein degradation; molecular association, regulation | protein binding: TWIST1 (induced); TCF12 (disrupted) | note: induces EMT; bimolecular fluorescence complementation (BiFC) assay | PMID 26759241; 32179550
- S144 phosphorylation: TLPSDKLsKIQTLKL | domain HLH | function: protein stabilization; ubiquitination | note: ; inhibits TWIST1 ubiquitination | PMID 30733340
- K171 ubiquitylation: QSDELDSkMASCSYV | function: protein degradation; molecular association, regulation; ubiquitination | protein binding: SQSTM1 (induced) | PMID 37961427

Protein type: Cell development/differentiation; DNA-binding; Inhibitor; Transcription regulation
UniProt: Q15672
